A KEGG ortholog group

## Functional classification
- KEGG Orthology (KO) > Not Included in Pathway or Brite > Unclassified: metabolism > Enzymes with EC numbers
- Enzymes > 1. Oxidoreductases > 1.13  Acting on single donors with incorporation of molecular oxygen (oxygenases) > 1.13.12  With incorporation of one atom of oxygen (internal monooxygenases or internal mixed-function oxidases) > 1.13.12.5  Renilla-type luciferase

This ortholog is renilla-luciferin 2-monooxygenase.
KEGG ortholog K18053
Symbol: luci
EC: 1.13.12.5

## Cross-references
- GO: 0050248

## References
- Lorenz WW et al. Isolation and expression of a cDNA encoding Renilla reniformis luciferase. Proc Natl Acad Sci U S A 88:4438-42 (1991) PMID:1674607
